Chlordiazepoxide and amitriptyline hydrochloride
KEGG drug D10207

[Properties]
- Component: Chlordiazepoxide, Amitriptyline hydrochloride

[Efficacy]
- Antidepressant

[Classification]
- Anatomical Therapeutic Chemical (ATC) classification > N NERVOUS SYSTEM > N06 PSYCHOANALEPTICS > N06C PSYCHOLEPTICS AND PSYCHOANALEPTICS IN COMBINATION > N06CA Antidepressants in combination with psycholeptics > N06CA01 Amitriptyline and psycholeptics
- USP drug classification > Antidepressants > Antidepressants, Other > Amitriptyline hydrochloride/ Chlordiazepoxide
- Pharmacogenomic biomarkers [br08341.html] > Polymorphisms and mutations affecting drug response

[Comment]
- Treatment of patients with moderate to severe depression associated with moderate to severe anxiety
- ATC code: N06CA01
- Product: D10207<US>

[Cross-references]
- PubChem: 163312238
